Ortholog: roundabout, axon guidance receptor 3
KEGG ortholog K06755
Symbol: ROBO3

Pathways:
* Axon guidance (map04360)
* IgSF CAM signaling (map04517)

Diseases:
* Horizontal gaze palsy with progressive scoliosis (H02450)

Functional classification:
* KEGG Orthology (KO) > Brite Hierarchies > Protein families: signaling and cellular processes > Cell adhesion molecules
* Cell adhesion molecules > Immunoglobulin superfamily > ROBO family

Genes in model organisms:
* Homo sapiens (human): ROBO3
* Mus musculus (house mouse): Robo3
* Rattus norvegicus (rat): Robo3
* Danio rerio (zebrafish): robo3

References:
* Jen JC et al. Mutations in a human ROBO gene disrupt hindbrain axon pathway crossing and morphogenesis. Science 304:1509-13 (2004) doi:10.1126/science.1096437
